Automatic matches of the figure's words to Homo sapiens gene names (unchecked): ADH1A, ALDH1A1, ADARB1, PPOX

Caption: The biosynthetic pathways of artemisinin and arteannuin B in Artemisia annua. Pp annotation represents possible native P. patens enzyme activity. ADS, amorphadiene synthase; CYP71AV1, amorphadiene oxidase; ADH1, alcohol dehydrogenase; DBR2, artemisinic aldehyde double-bond reductase; ALDH1, aldehyde dehydrogenase 1. The boxes indicate the products of the pathway.
Paper: Insights into Heterologous Biosynthesis of Arteannuin B and Artemisinin in Physcomitrella patens. Nur Kusaira Khairul Ikram, et al. Molecules. 2019 Nov;24(21):3822. PMC6864739, S1
Pathway figure: The biosynthetic pathways of artemisinin and arteannuin B in Artemisia annua
